Organism: Salmonella arizonae (strain ATCC BAA-731 / CDC346-86 / RSK2980)

Sub-pathway: pyruvate and succinate semialdehyde from 4-hydroxyphenylacetate
Step 7 of 7: 4-hydroxy-2-oxo-heptane-1,7-dioate aldolase, gene hpcH (SARI_01895), UniProt A9MH59, EC 4.1.2.52
  4-hydroxy-2-oxoheptanedioate = succinate semialdehyde + pyruvate [RHEA:25788]
  Cofactors: a divalent metal cation
  Evidence for the pathway: by sequence model

Pathway: 4-hydroxyphenylacetate degradation (aromatic compound metabolism) in Salmonella arizonae (strain ATCC BAA-731 / CDC346-86 / RSK2980).
